olfactory sensory neurons, decrease
Key event 1871, AOP-Wiki

Level of organisation: Cellular
Cell type: ciliated olfactory receptor neuron
Organ: nose epithelium
Upstream events: Sustentacular cells, decrease
Downstream events: impaired olfactory function (anosmia); Olfactory epithelium degeneration

Part of:
- SARS-CoV-2 infection of olfactory epithelium leading to impaired olfactory function (short-term anosmia) (AOP 394, as key event)

How it works:
Biological state: The olfactory sensory neurons (OSNs) together with a number nonneuronal cells form the olfactory epithelium (OE). They are bipolar neuronal cells. The dendritic end of the OSNs is exposed to the nasal mucus, whereas their axonal pole is synaptically connected to the olfactory bulb of the central nervous system (CNS) (Liang, 2020). OSNs in the OE could be differentiated into hundreds of subsets, depending on the phenotype of odorant receptor proteins.
Biological compartment: The OSNs are located in the olfactory epithelium (OE).
General role in the biology: The OSNs are the OE’s parenchymal cells responsible for olfactory reception and transduction. The OSNs project their axons via the olfactory nerve onto the olfactory bulb. The OSNs are undoubtedly the OE’s parenchymal cells responsible for olfactory reception and transduction.

References:
Liang F. Sustentacular Cell Enwrapment of Olfactory Receptor Neuronal Dendrites: An Update. Genes (Basel). 2020 Apr 30;11(5):493. doi: 10.3390/genes11050493. PMID: 32365880; PMCID: PMC7291085.